GMP biosynthesis in Serratia proteamaculans (strain 568)

Class: Purine metabolism

Sub-pathway: GMP from XMP (L-Gln route)
Step 1 of 1: GMP synthase [glutamine-hydrolyzing], gene guaA (Spro_3595), UniProt A8GHV1, EC 6.3.5.2
  XMP + L-glutamine + ATP + H2O = GMP + L-glutamate + AMP + diphosphate + 2 H(+) [RHEA:11680]
  Function: Catalyzes the synthesis of GMP from XMP.
  Evidence for the pathway: by sequence model
